Organism: Escherichia coli str. K-12 substr. MG1655
Source: Abasy Atlas
Method: natural decomposition of the regulatory network into locally independent modules

Genes:
- baeR: BaeR transcriptional regulator
- baeS: BaeS sensory histidine kinase
- mdtA: MdtABC-TolC multidrug efflux transport system - putative membrane fusion protein
- mdtB: MdtABC-TolC multidrug efflux system - membrane subunit
- mdtC: MdtABC-TolC multidrug efflux system - membrane subunit
- mdtD: predicted transport protein MdtD
- spy

Regulatory module: Module M56.25: drug transmembrane transport
Enriched processes: drug transmembrane transport (GO:0006855, q = 5.2e-05); drug export (GO:0046618, q = 8.7e-04)
